Activated neutrophils induce an hMSH2-dependent G2/M checkpoint arrest and replication errors at a (CA)13-repeat in colon epithelial cells
Activated neutrophils induce an hMSH2-dependent G2/M checkpoint arrest and replication errors at a (CA)13-repeat in colon epithelial cells. C Campregher, et al. Gut. 2008 Jun;57(6):780-787. PMC2564829, F7

. Model of polymorphonuclear (PMN)-induced G2/M cell cycle arrest in colon epithelial cells. An oxidative burst of activated PMNs releases a variety of genotoxic factors [including, but not limited to reactive oxygen species (ROS)] which lead to replication errors [in our system a frameshift at a (CA)13 microsatellite] followed by a G2/M cell cycle arrest. The G2/M checkpoint prevents cells from initiating mitosis when they experience DNA damage. This pathway relies on the presence of functional hMSH2 which is an essential component of the hMutS heterodimer (that also includes hMSH3 or hMSH6; depicted in orange). The hMutS heterodimer acts as a sensor of replication errors and may initiate mismatch repair (by recruiting the hMutL complex). hMSH2 is capable of physically interacting with ATR forming a signalling module. Next, the checkpoint kinase Chk1 undergoes ATR-mediated phosphorylation. Active Chk1 phosphorylates Cdc25c which is inactivated and cells are halted at G2/M. ATR also mediates the phosphorylation of the tumour suppressor p53 (at site serine 15) causing accumulation of the cyclin-dependent kinase inhibitor p21 and cell cycle arrest. The presence of hMSH2, p53 and p21 are essential for the PMN-driven installation of this G2/M checkpoint, a pathway that acts independently of hMLH1 (which is needed for mismatch repair).

Candidate Homo sapiens genes, from OCR of the figure and alias matching: ACACA, ATR, CDC25C
